S-adenosyl-L-methionine cycle

Organism: Oryza sativa
Source: Plant Reactome R-OSA-1119501; GO: L-methionine cycle (GO:0033353)

S-adenosyl-L-methionine cycle
Developed by Gramene.org

Part of: Amino acid metabolism

Steps in order, forming a cycle whose starting point here is arbitrary:

Step 1. 5-methyltetrahydropteroyltriglutamate--homocysteine S-methyltransferase
Inputs: LHCYS + 5-methyltetrahydropteroyltri-L-glutamate
Outputs: L-Met + tetrahydropteroyltri-L-glutamate
Compartment: cytosol
Catalysed by: 5-methyltetrahydropteroyltriglutamate--homocysteine S-methyltransferase, 5-methyltetrahydropteroyltriglutamate-homocysteine S-methyltransferase activity (EC 2.1.1.14)
L-homocysteine is converted to L-methionine by enzymatic activity of 5-methyltetrahydropteroyltriglutamate--homocysteine S-methyltransferase.
Where:
  LHCYS = L-homocysteine
  5-methyltetrahydropteroyltri-L-glutamate = 5-methyltetrahydropteroyltri-L-glutamic acid
  L-Met = L-methionine zwitterion
  tetrahydropteroyltri-L-glutamate = tetrahydropteroyltri-L-glutamic acid
  5-methyltetrahydropteroyltriglutamate--homocysteine S-methyltransferase = any of 5-methyltetrahydropteroyltriglutamate--homocysteine methyltransferase (LOC_OS12G42876.1) (Os12g0623900), 5-methyltetrahydropteroyltriglutamate--homocysteine methyltransferase (LOC_OS12G42884.1) (Os12g0623900)
Follows, from another pathway: cystathionine beta-lyase (in Methionine biosynthesis II); plastid to cytosol transport (in Methionine biosynthesis II)
Next: step 2

Step 2. Methionine adenosyltransferase
Inputs: L-Met + ATP + H2O
Outputs: AdoMet + Pi + PPi
Compartment: cytosol
Catalysed by: S-adenosylmethionine synthetases, methionine adenosyltransferase activity (EC 2.5.1.6)
Cytosolic S-adenosyl methionine synthetase catalyzes the reaction of ATP, L-methionine, and H2O to form phosphate, diphosphate, and S-adenosyl-L-methionine.
Where:
  AdoMet = S-adenosyl-L-methionine zwitterion
  S-adenosylmethionine synthetases = any of S-adenosylmethionine synthetase (LOC_OS05G04510.1) (SAM1), S-adenosylmethionine synthetase 2 (LOC_OS07G29440.1), S-adenosylmethionine synthetase 2 (LOC_OS01G10940.1) (Os01g0207300), S-adenosylmethionine synthetase (LOC_OS01G18860.1) (METK3), S-adenosylmethionine synthetase (LOC_OS01G22010.1) (SAM2)
Follows, from another pathway: 2-oxo-4-methylthiobutanoate+a standard alpha amino acid->L-methionine+a keto acid (in Methionine salvage pathway)
Next: step 3
Leads on, in another pathway, to: 1-aminocyclopropane-1-carboxylate synthase (in Ethylene biosynthesis from methionine)

Step 3. a demethylated methyl acceptor+S-adenosyl-L-methionine+a demethylated methyl acceptor->S-adenosyl-L-homocysteine+a methylated methyl acceptor
Inputs: AdoMet + 2 a demethylated methyl acceptor
Outputs: AdoHcy + a methylated methyl acceptor
Compartment: cytosol
S-adenosyl-L-methionine is converted into S-adenosyl-L-homocysteine by enzymatic activity of an unknown gene product.
Where:
  AdoHcy = S-adenosyl-L-homocysteine zwitterion
Next: step 4

Step 4. Adenosylhomocysteinase
Inputs: AdoHcy + H2O
Outputs: LHCYS + Ade-Rib
Compartment: cytosol
Catalysed by: adenosylhomocysteinase (LOC_OS11G26850.1), adenosylhomocysteinase activity (EC 3.13.2.1)
S-adenosyl-L-homocysteine is converted into L-homocysteine by enzymatic activity of adenosylhomocysteinase.
Where:
  Ade-Rib = adenosine
Next: step 1

Genes (6): LOC_OS11G26850, METK3, Os01g0207300, Os12g0623900, SAM1, SAM2